Pathway figure: Synthesis Characterization of Platinum (IV) Complex Curcumin Backboned Polyprodrugs: In Vitro Drug Release Anticancer Activity
Paper: Synthesis Characterization of Platinum (IV) Complex Curcumin Backboned Polyprodrugs: In Vitro Drug Release Anticancer Activity. Honglei Zhang, et al. Polymers (Basel). 2021 Jan;13(1):67. PMC7795977, SF1

Caption: Schematic illustration of the self-assembly and intracellular trafficking pathway of mPEG-poly(platinum-co-Cur)-mPEG (PCPt) nanoparticles (PCPt NPs).
